# Akap6-Cav3-Kcnd2-Kcnd3 complex
Organism: Rattus norvegicus
Source: CORUM 5.0

Subunits:
Akap6
Cav3
Kcnd2
Kcnd3